3-oxo-cerotoyl-CoA (cpd24265) in ModelSEED biochemistry

formula C47H80N7O18P3S, charge -4, mass 1159.0; SMILES CCCCCCCCCCCCCCCCCCCCCCCC(=O)CC(=O)SCCNC(=O)CCNC(=O)[C@H](O)C(C)(C)COP(=O)([O-])OP(=O)([O-])OC[C@H]1O[C@@H](n2cnc3c(N)ncnc32)[C@H](O)[C@@H]1OP(=O)([O-])[O-]; InChIKey VOMUIFOBQMYJPJ-CPIGOPAHSA-J

Synonyms: 3'-phosphonatoadenosine 5'-{3-[(3R)-3-hydroxy-2,2-dimethyl-4-oxo-4-{[3-({2-[(3-oxohexacosanoyl)sulfanyl]ethyl}amino)-3-oxopropyl]amino}butyl] diphosphate}; 3-ketocerotoyl-CoA(4-); 3-ketohexacosanoyl-CoA(4-); 3-ketohexacosanoyl-coenzyme A(4-); 3-oxocerotoyl-CoA; 3-oxocerotoyl-CoA(4-); 3-oxohexacosanoyl-CoA; 3-oxohexacosanoyl-coenzyme A(4-)

MetaCyc CPD-14274; ChEBI 73980

Formed in:
- NADP + (3R)-3-hydroxy-cerotoyl-CoA <=> NADPH + H+ + 3-oxo-cerotoyl-CoA (rxn23536, EC 1.1.1.-)
- H+ + Malonyl-CoA + Lignoceroyl-CoA <=> CoA + CO2 + 3-oxo-cerotoyl-CoA (rxn23557, EC 2.3.1.-)